Pathway figure: Eicosanoid synthesis pathways
Paper: Lipid Mediators Are Critical in Resolving Inflammation: A Review of the Emerging Roles of Eicosanoids in Diabetes Mellitus. Fernando H. G. Tessaro, et al. Biomed Res Int. 2015;2015:568408. PMC4383369, F1

Caption: Eicosanoid synthesis pathways. After cell stimulation, arachidonic acid (AA) can be metabolized by three enzymes: cyclooxygenase (COX), lipoxygenase (LOX), and cytochrome P450 (CYP 450). COX catalyzes AA in (prostaglandin) PGG2 and PGH2, and these are converted into PGD2, PGE2, PGF2α, PG12, TXA1, and TXA2. The LOX pathway catalyzes AA into hydroxyeicosatetraenoic acids (HETEs) and diverse hydroperoxyeicosatetraenoic acids (HPETEs). This pathway involves four enzymes: 5-LOX, 8-LOX, 12-LOX, and 15-LOX. 5-LOX interacts with a 5-LOX-activating protein (FLAP), enhancing the interaction of 5-LOX to AA. LTA4 hydrolases convert LTA4 into LTB4, and LTC4 synthase can convert LTA4 to LTC4, whereupon it is then metabolized to LTD4 and LTE4. 5-LOX synthetizes LXA4 and LXB4 using 15-HETE. The pathway of CYP-450 leads to the conversion of HETEs, including 16-, 17-, 18-, 19-, and 20-HETE and epoxyeicosatrienoic acids (EETs): 5,6-, 8,9-, 11,12-, and 14,15-EET.
